Resistomycin biosynthetic gene cluster (DoBISCUIT)

Organism: Streptomyces resistomycificus; strain HKI-237

Genes, in cluster order
- remQ (Resis_00010, AJ585192 843-256, -): putative TetR family transcriptional regulator. 4.1 transcriptional regulator
- remR (Resis_00020, AJ585192 1289-840, -): putative TetR family transcriptional regulator. 4.1 transcriptional regulator
  PMID 14982421: A gene cluster encoding resistomycin biosynthesis in Streptomyces resistomycificus; exploring polyketide cyclization beyond linear and angucyclic patterns. (J Am Chem Soc. , 2004) Curator's comment: resistomycin生合成gene cluster全体を異種性発現により同定。 RemR: TetR-family regulator 特に詳細な記述はなし。 機能推定はAA配列相同性から。 Family/Domain FD IPR001647 Curator's comment: [IPR001647] Transcription regulator, TetR-like, DNA-binding, bacterial/archaeal (Domain)
- remF (Resis_00030, AJ585192 1536-1967, +): cyclase. 3.4 other modification
  PMID 14982421: A gene cluster encoding resistomycin biosynthesis in Streptomyces resistomycificus; exploring polyketide cyclization beyond linear and angucyclic patterns. (J Am Chem Soc. , 2004) PMID 18533655: Orchestration of discoid polyketide cyclization in the resistomycin pathway. (J Am Chem Soc. , 2008) PMID 19665022: The polyketide cyclase RemF from Streptomyces resistomycificus contains an unusual octahedral zinc binding site. (FEBS Lett. , 2009) Curator's comment: [PMID:14982421](2004) resistomycin生合成gene cluster全体を異種性発現により同定。 RemF: Cyclase 機能推定はAA配列相同性から。 前例のないS字型polyketide foldに関し、鎖のfoldの向きを変更するためのcyclases候補。 --- [PMID:18533655](2008) delta-remF mutantはresistomycin非産生。 代わりにtetracenomycin(Tcm) derivatives D3, D1, R1, R2を検出。 remFで相補可能、resistomycin産生回復。 remABDCI, remABDCI + remL, remABDCI + remGLでもresistomycin非産生で、Tcm derivatives D3, D1産生。remABDCI + remFGLでresistomycin産生。 resistomycin生合成のためにはRemI, F, Lの3つのcyclaseすべてが揃っていなくてはならない。 RemAB(KS-CLF) + RemIFLでカゴ状の複合体を形成し、その中でdecaketideはS字型に折りたたまれ、bis-nor-resistomycinが形成されると考えられている。 resistomycin = 円盤状decaketide tetracenomycin = 直線状decaketide --- [PMID:19665022](2009) RemFの結晶構造解析
- remG (Resis_00040, AJ585192 1964-3013, +): dimethyltransferase. C-geminal; 3.2 modification methylation; EC 2.1.1.-
  PMID 14982421: A gene cluster encoding resistomycin biosynthesis in Streptomyces resistomycificus; exploring polyketide cyclization beyond linear and angucyclic patterns. (J Am Chem Soc. , 2004) PMID 17914826: Geminal tandem C-methylation in the discoid resistomycin pathway. (J Am Chem Soc. , 2007) Curator's comment: [PMID:14982421](2004) resistomycin生合成gene cluster全体を異種性発現により同定。 RemG: Methyltransferase PKS後の修飾として、bis-nor-resistomycinはgeminal bis-methylationを受ける。既報の13C-labeling実験でresistomycinの両方のgem methyl基がS-adenosyl methionine(SAM)に由来することがわかっている。remG, remHにはprobable SAM-binding methylTFに特徴的なmotifが保存されているので、この反応に関与することが示唆される。 --- [PMID: 17914826](2007) delta-remGH, delta-remH, delta-remGを作成。相補実験もしている。 delta-remGHはresistomycin非産生。remGH、remGで相補可能だがremHでは相補不可。 delta-remGもresistomycin非産生。remGで相補可能。 delta-remHはresistomycin産生可能。 remGを欠いたmutantでは不安定な化合物2を検出。 この化合物2がgeminal bis-methylationを欠いている構造であることを確認。 よってRemGのみがresistomycinに2つのmethyl基を導入するのに必要とされる。 また、化合物2の構造から、このmethylationはresistomycin生合成経路の最後のステップであると示される。 E.coliでMalE fusion proteinとして発現したRemGを使って化合物2からの変換をみようとしたが、化合物2が不安定なためできていない。 type II PKS systemにおけるmethyltransferasesとの系統解析あり。 RemGは新しいグループに示される。
- remH (Resis_00050, AJ585192 3023-4066, +): putative methyltransferase. 5.1 general function; EC 2.1.1.-
  PMID 14982421: A gene cluster encoding resistomycin biosynthesis in Streptomyces resistomycificus; exploring polyketide cyclization beyond linear and angucyclic patterns. (J Am Chem Soc. , 2004) PMID 17914826: Geminal tandem C-methylation in the discoid resistomycin pathway. (J Am Chem Soc. , 2007) Curator's comment: [PMID:14982421](2004) resistomycin生合成gene cluster全体を異種性発現により同定。 RemH: Methyltransferase PKS後の修飾として、bis-nor-resistomycinはgeminal bis-methylationを受ける。既報の13C-labeling実験でresistomycinの両方のgem methyl基がS-adenosyl methionine(SAM)に由来することがわかっている。remG, remHにはprobable SAM-binding methylTFに特徴的なmotifが保存されているので、この反応に関与することが示唆される。 --- [PMID: 17914826](2007) delta-remGH, delta-remH, delta-remGを作成。相補実験もしている。 delta-remGHはresistomycin非産生。remGH、remGで相補可能だがremHでは相補不可。 delta-remGもresistomycin非産生。remGで相補可能。 delta-remHはresistomycin産生可能。 remGを欠いたmutantでは不安定な化合物2を検出。 この化合物2がgeminal bis-methylationを欠いている構造であることを確認。 よってRemGのみがresistomycinに2つのmethyl基を導入するのに必要とされる。 Related Reference ACC Q70DX4 NITE Resis_00040 PmId PMID 17914826: Geminal tandem C-methylation in the discoid resistomycin pathway. (J Am Chem Soc. , 2007) Curator's comment: Blast 2nd, id34%, 5e-25 rem cluster内homolog RemG
- remA (Resis_00060, AJ585192 4069-5355, +): polyketide synthase beta-ketoacyl synthase subunit. type II PKS; 1.1 PKS
  domain order (lower case is inactive): KS
  PMID 14982421: A gene cluster encoding resistomycin biosynthesis in Streptomyces resistomycificus; exploring polyketide cyclization beyond linear and angucyclic patterns. (J Am Chem Soc. , 2004) PMID 18533655: Orchestration of discoid polyketide cyclization in the resistomycin pathway. (J Am Chem Soc. , 2008) Curator's comment: [PMID:14982421](2004) resistomycin生合成gene cluster全体を異種性発現により同定。 RemA: Ketosynthase KS-alpha 機能推定はAA配列相同性から。 --- [PMID: 18533655](2008) minimal rem PKSを検証。 remABDCI をS.lividans TK23で発現しても十分な量のpolyketide得られず。 delta-remABDCI と remABDCI のplasmidをS.lividans TK23で同時に発現すると、resistomycin産生が得られる。delta-remABDCI は、tetracenomycin生合成遺伝子の対応するgenes tcmJKLMNで相補されresistomycinを産生できる。 よって、直線状decaketide(tetracenomycin)と円盤状decaketide(resistomycin)の初期経路は同一であると言っている。 remABDCI + remFGLでresistomycin産生可能。 Related Reference ACC Q54173 NITE Urd_00120 PmId PMID 7592377: Cloning and characterization of a polyketide synthase gene from Streptomyces fradiae Tu2717, which carries the genes for biosynthesis of the angucycline antibiotic urdamycin A and a gene probably involved in its oxygenation. (J Bacteriol. , 1995) Curator's comment: Blast 12th, id44%, 3e-92 Streptomyces fradiae_urdA Putative ketoacyl synthase urdEFABCDを含むcosmid purd8をS.lividans TK24へ導入すると、urdamycin抵抗性を獲得。 urdamycin産生株S.fradiae Tu2717染色体から、urdE-C末+urdFABを含むfragment g領域を削除するとurdamycin産生不可。 AA配列解析で、UrdAはPKS gene clustersのbeta-ketoacyl synthasesに高い類似性あり。 UrdAとUrdBはid36%で似ているが、UrdBにはないactive site cysteineをUrdAは持っている。 TcmK
- remB (Resis_00070, AJ585192 5352-6590, +): polyketide synthase chain length factor subunit. type II PKS; 1.1 PKS
  domain order (lower case is inactive): CLF
  PMID 14982421: A gene cluster encoding resistomycin biosynthesis in Streptomyces resistomycificus; exploring polyketide cyclization beyond linear and angucyclic patterns. (J Am Chem Soc. , 2004) PMID 18533655: Orchestration of discoid polyketide cyclization in the resistomycin pathway. (J Am Chem Soc. , 2008) Curator's comment: [PMID:14982421](2004) resistomycin生合成gene cluster全体を異種性発現により同定。 RemB: Ketosynthase KS-beta 機能推定はAA配列相同性から。 --- [PMID: 18533655](2008) minimal rem PKSを検証。 remABDCI をS.lividans TK23で発現しても十分な量のpolyketide得られず。 delta-remABDCI と remABDCI のplasmidをS.lividans TK23で同時に発現すると、resistomycin産生が得られる。delta-remABDCI は、tetracenomycin生合成遺伝子の対応するgenes tcmJKLMNで相補されresistomycinを産生できる。 よって、直線状decaketide(tetracenomycin)と円盤状decaketide(resistomycin)の初期経路は同一であると言っている。 remABDCI + remFGLでresistomycin産生可能。 Related Reference ACC Q54174 NITE Urd_00130 PmId PMID 7592377: Cloning and characterization of a polyketide synthase gene from Streptomyces fradiae Tu2717, which carries the genes for biosynthesis of the angucycline antibiotic urdamycin A and a gene probably involved in its oxygenation. (J Bacteriol. , 1995) Curator's comment: Blast 23rd, id38%, 1e-58 Streptomyces fradiae_urdB Putative chain length determinant urdEFABCDを含むcosmid purd8をS.lividans TK24へ導入すると、urdamycin抵抗性を獲得。 urdamycin産生株S.fradiae Tu2717染色体から、urdE-C末+urdFABを含むfragment g領域を削除するとurdamycin産生不可。 AA配列解析で、UrdBは芳香族PKS gene clustersのCLFに似ている。 UrdAとUrdBはid36%で似ているが、UrdBはactive site cysteineを持っていない。 TcmK ketoacyl synthase or
- remD (Resis_00080, AJ585192 6569-6997, +): putative holo-[acyl-carrier-protein] synthase putative 4'-phosphopantetheinyl transferase AcpS. 1.4 Other; EC 2.7.8.7
  PMID 14982421: A gene cluster encoding resistomycin biosynthesis in Streptomyces resistomycificus; exploring polyketide cyclization beyond linear and angucyclic patterns. (J Am Chem Soc. , 2004) PMID 18533655: Orchestration of discoid polyketide cyclization in the resistomycin pathway. (J Am Chem Soc. , 2008) Curator's comment: [PMID:14982421](2004) resistomycin生合成gene cluster全体を異種性発現により同定。 RemD: PPTase 機能推定はAA配列相同性から。 RemDは、apo-ACPs → 活性化されたholo-ACPsへ変換するPPTaseに高い相同性あり。 --- [PMID: 18533655](2008) minimal rem PKSを検証。 remABDCI をS.lividans TK23で発現しても十分な量のpolyketide得られず。 delta-remABDCI と remABDCI のplasmidをS.lividans TK23で同時に発現すると、resistomycin産生が得られる。delta-remABDCI は、tetracenomycin生合成遺伝子の対応するgenes tcmJKLMNで相補されresistomycinを産生できる。 よって、直線状decaketide(tetracenomycin)と円盤状decaketide(resistomycin)の初期経路は同一であると言っている。 remABDCI + remFGLでresistomycin産生可能。 Related Reference ACC Q2MGB1 NITE Fred_00280 PmId PMID 16895912: A dedicated phosphopantetheinyl transferase for the fredericamycin polyketide synthase from Streptomyces griseus. (J Biol Chem. , 2006) Curator's comment: Blast 46th, id47%, 1e-11 Streptomyces griseus_acpS Holo-[acyl-carrier-protein] synthase(EC 2.7.8.7) [DoBISCUIT] holo-[acyl-carrier-protein] synthase_fdmW fdmWの不活化はFDM産生を約93%減少、相補で回復。 fdm clusterのACP(fdmH)と他のACPsとの反応との比較から、FdmWがFDM生合成に特異的であるといえる。(他のACPsでも全くphosphopantetheinylateできないわけではない。) FdmWとの酵素活性 FdmH ACP, with a K(m) of 5.8 microM and a k(cat)/K(m) of 8.1 microM(-1) x min(-1) TcmM ACP with a K(m) of 1.0 x 10(2) microM a
- remC (Resis_00090, AJ585192 7042-7293, +): polyketide synthase acyl carrier protein subunit. type II PKS; 1.1 PKS
  domain order (lower case is inactive): ACP
  PMID 14982421: A gene cluster encoding resistomycin biosynthesis in Streptomyces resistomycificus; exploring polyketide cyclization beyond linear and angucyclic patterns. (J Am Chem Soc. , 2004) PMID 18533655: Orchestration of discoid polyketide cyclization in the resistomycin pathway. (J Am Chem Soc. , 2008) Curator's comment: [PMID:14982421](2004) resistomycin生合成gene cluster全体を異種性発現により同定。 RemC: Acyl carrier protein 機能推定はAA配列相同性から。 probable rem ACP(RemC)は、知られたaromatic PKSsのACPsに弱い相同性しかなく、むしろFASのACPsに似ている。 ふつうはKSのすぐ後ろにあるが、KSをコードするremABとremCの間にはremDが存在する。RemDはapo-ACPsを活性化holo-ACPsへ変換するPPTaseに高い相同性あり。 --- [PMID: 18533655](2008) minimal rem PKSを検証。 remABDCI をS.lividans TK23で発現しても十分な量のpolyketide得られず。 delta-remABDCI と remABDCI のplasmidをS.lividans TK23で同時に発現すると、resistomycin産生が得られる。delta-remABDCI は、tetracenomycin生合成遺伝子の対応するgenes tcmJKLMNで相補されresistomycinを産生できる。 よって、直線状decaketide(tetracenomycin)と円盤状decaketide(resistomycin)の初期経路は同一であると言っている。 remABDCI + remFGLでresistomycin産生可能。
- remI (Resis_00100, AJ585192 7298-7750, +): putative cyclase. 3.4 other modification
  PMID 14982421: A gene cluster encoding resistomycin biosynthesis in Streptomyces resistomycificus; exploring polyketide cyclization beyond linear and angucyclic patterns. (J Am Chem Soc. , 2004) PMID 18533655: Orchestration of discoid polyketide cyclization in the resistomycin pathway. (J Am Chem Soc. , 2008) Curator's comment: [PMID:14982421](2004) resistomycin生合成gene cluster全体を異種性発現により同定。 RemI: Cyclase 機能推定はAA配列相同性から。 remABCI cassetteはtcmKLMN に機能的に等しい。 --- [PMID: 18533655](2008) minimal rem PKSを検証。 remABDCI をS.lividans TK23で発現しても十分な量のpolyketide得られず。 delta-remABDCI と remABDCI のplasmidをS.lividans TK23で同時に発現すると、resistomycin産生が得られる。delta-remABDCI は、tetracenomycin生合成遺伝子の対応するgenes tcmJKLMNで相補されresistomycinを産生できる。 よって、直線状decaketide(tetracenomycin)と円盤状decaketide(resistomycin)の初期経路は同一であると言っている。 remABDCI + remFGLでresistomycin産生可能。 Related Reference ACC P16559 PmId PMID 1548230: Nucleotide sequence of the tcmII-tcmIV region of the tetracenomycin C biosynthetic gene cluster of Streptomyces glaucescens and evidence that the tcmN gene encodes a multifunctional cyclase-dehydratase-O-methyl transferase. (J Bacteriol. , 1992) PMID 8692863: Deciphering the mechanism for the assembly of aromatic polyketides by a bacterial polyketide synthase. (Proc Natl Acad Sci U S A. , 1996) PMID 9195917: Domain analysis of the molecular recognition features of aromatic polyketide synthase subunits. (J Biol Chem. , 1997) PMID 18388203: Crystal structure and functional analysis of tetracenomycin ARO/CYC: imp
- remJ (Resis_00110, AJ585192 7821-8828, +): putative phosphotransferase. 5.1 general function
  PMID 14982421: A gene cluster encoding resistomycin biosynthesis in Streptomyces resistomycificus; exploring polyketide cyclization beyond linear and angucyclic patterns. (J Am Chem Soc. , 2004) Curator's comment: resistomycin生合成gene cluster全体を異種性発現により同定。 RemJ: Kinase 特に詳細な記述はなし。 機能推定はAA配列相同性から。 Family/Domain FD IPR011611, IPR002173 Curator's comment: [IPR011611] Carbohydrate/purine kinase (Domain) [IPR002173] Carbohydrate/puine kinase, PfkB, conserved site (Conserved_site)
- remK (Resis_00120, AJ585192 8984-9466, +): hypothetical protein. 5.4 hypothetical protein
  PMID 14982421: A gene cluster encoding resistomycin biosynthesis in Streptomyces resistomycificus; exploring polyketide cyclization beyond linear and angucyclic patterns. (J Am Chem Soc. , 2004) PMID 18533655: Orchestration of discoid polyketide cyclization in the resistomycin pathway. (J Am Chem Soc. , 2008) Curator's comment: [PMID: 14982421](2004) resistomycin生合成gene cluster全体を異種性発現により同定。 RemK: Unknown 特に詳細な記述はなし。 --- [PMID: 18533655](2008) remK deletion mutantはresistomycin生合成に影響しなかった。
- remL (Resis_00130, AJ585192 9469-10299, +): cyclase. 3.4 other modification
  PMID 14982421: A gene cluster encoding resistomycin biosynthesis in Streptomyces resistomycificus; exploring polyketide cyclization beyond linear and angucyclic patterns. (J Am Chem Soc. , 2004) PMID 18533655: Orchestration of discoid polyketide cyclization in the resistomycin pathway. (J Am Chem Soc. , 2008) Curator's comment: [PMID: 14982421](2004) resistomycin生合成gene cluster全体を異種性発現により同定。 RemL: Cyclase 機能推定はAA配列相同性から。 前例のないS字型polyketide foldに関し、鎖のfoldの向きを変更するためのcyclases候補。 --- [PMID:18533655](2008) delta-remF mutantはresistomycin非産生。 代わりにtetracenomycin(Tcm) derivatives D3, D1, R1, R2を検出。 remFで相補可能、resistomycin産生回復。 remABDCI, remABDCI + remL, remABDCI + remGLでもresistomycin非産生で、Tcm derivatives D3, D1産生。remABDCI + remFGLでresistomycin産生。 resistomycin生合成のためにはRemI, F, Lの3つのcyclaseすべてが揃っていなくてはならない。 RemAB(KS-CLF) + RemIFLでカゴ状の複合体を形成し、その中でdecaketideはS字型に折りたたまれ、bis-nor-resistomycinが形成されると考えられている。 resistomycin = 円盤状decaketide tetracenomycin = 直線状decaketide Related Reference ACC O68500 NITE Adria_00160 PmId PMID 9573189: The Streptomyces peucetius dpsY and dnrX genes govern early and late steps of daunorubicin and doxorubicin biosynthesis. (J Bacteriol. , 1998) PMID 10419974: The Streptomyces peucetius dpsC gene determines the choice of starter unit in biosynthesis of the daunorubicin polyketide. (J Bacteriol. , 1999) Curator's comment: Blast 7th, id45%, 2e-39 Streptomyces peucetius_dpsY Polyketide cyclase -- [PMID: 9573189](1998) daunorubicin(DNR),doxorubicin(DXR)生合成に関与。mutantが別の変換体であ
- remE (Resis_00140, AJ585192 10410-11687, +): polyketide synthase acyl transferase domain protein. 5.2 function unknown
  PMID 14982421: A gene cluster encoding resistomycin biosynthesis in Streptomyces resistomycificus; exploring polyketide cyclization beyond linear and angucyclic patterns. (J Am Chem Soc. , 2004) PMID 18533655: Orchestration of discoid polyketide cyclization in the resistomycin pathway. (J Am Chem Soc. , 2008) Curator's comment: [PMID: 14982421](2004) resistomycin生合成gene cluster全体を異種性発現により同定。 RemE: MCAT (malonyl-CoA:ACP transacylase) MCATsはtype II PKS gene clusterによってたいていコードされない。holo-ACPはself-malonylationができる。 type II PKSs, FASsのMCATsよりもmodular PKSsのAT domainと近しく関連がある。 --- [PMID:18533655](2008) RemEはmodular type I PKS由来のAT domainsに似たタンパクで、polyketide生合成のために必要ではない。(unpublished obsetrvations) minimal rem PKSを検証。 remABDCI + remFGLでresistomycin産生可能。 Family/Domain FD IPR014043, IPR020801 Curator's comment: [IPR014043] Acyl transferase (Domain) [IPR020801] Polyketide synthase, acyl transferase domain (Domain)
- remM (Resis_00150, AJ585192 11719-12312, +): putative TetR family transcriptional regulator. 4.1 transcriptional regulator
  PMID 14982421: A gene cluster encoding resistomycin biosynthesis in Streptomyces resistomycificus; exploring polyketide cyclization beyond linear and angucyclic patterns. (J Am Chem Soc. , 2004) Curator's comment: resistomycin生合成gene cluster全体を異種性発現により同定。 RemM: TetR-family regulator 特に詳細な記述はなし。 機能推定はAA配列相同性から。 Family/Domain FD IPR001647 Curator's comment: [IPR001647] Transcription regulator, TetR-like, DNA-binding, bacterial/archaeal (Domain)
- remO (Resis_00160, AJ585192 13522-12323, -): resistomycin hydroxylase. resistoflavin; 3.1 modification hydroxylation
  PMID 14982421: A gene cluster encoding resistomycin biosynthesis in Streptomyces resistomycificus; exploring polyketide cyclization beyond linear and angucyclic patterns. (J Am Chem Soc. , 2004) PMID 17090047: The boat-shaped polyketide resistoflavin results from re-facial central hydroxylation of the discoid metabolite resistomycin. (J Am Chem Soc. , 2006) Curator's comment: [PMID: 14982421](2004) resistomycin生合成gene cluster全体を異種性発現により同定。 RemO: Oxygenase 配列解析に基づき、resistomycin → resistoflavinへのhydroxylationを触媒するFAD-dependent oxygenaseかもしれないと述べている。 --- [PMID: 17090047](2006) resistomycin→resistoflavinへの珍しいenantioface-differentiating hydroxylationが、FAD-dependent monooxygenase_RemOによって触媒されるということをvivoとvitroの実験で実証している。
- remN (Resis_00170, AJ585192 15108-13561, -): putative drug resistance transporter. 4.3 transport
  PMID 14982421: A gene cluster encoding resistomycin biosynthesis in Streptomyces resistomycificus; exploring polyketide cyclization beyond linear and angucyclic patterns. (J Am Chem Soc. , 2004) Curator's comment: [PMID: 14982421](2004) resistomycin生合成gene cluster全体を異種性発現により同定。 RemN: Efflux 特に詳細な記述はなし。 機能推定はAA配列相同性から。 Related Reference ACC Q9WVV3 PmId PMID 10198016: Mitomycin resistance in Streptomyces lavendulae includes a novel drug-binding-protein-dependent export system. (J Bacteriol. , 1999) Curator's comment: Blast 76th, id38%, 2e-61 Streptomyces lavendulae_mct Mct(Putative mitomycin C translocase) mct insertion不活化mutantではmitomycin Cの感受性がかなり強くなる。 E.coliでmctを発現するとmitomycin C抵抗性が5倍に増え、細胞内の薬剤蓄積が減る。 mctとmrdを一緒にE.coliで発現すると、抵抗性は150倍になる。 ACC P42670 PmId PMID 7916693: The pur8 gene from the pur cluster of Streptomyces alboniger encodes a highly hydrophobic polypeptide which confers resistance to puromycin. (Eur J Biochem. , 1993) Curator's comment: Blast 490th, id40%, 7e-48 Streptomyces alboniger_pur8 Puromycin resistance protein pur8 puromycin合成clusterからpuromycin-resistance gene_pur8を分離し、Streptomyces lividansで発現させ、抗生物質抵抗性を検討。puromycinに高く特異的。 active puromycin effluxに加え、生合成経路の最終中間物であるN-acetylpuromycin分泌への関連があるかもしれない。 TMSs予測は14。上流ORFは逆向きで、抵抗性に関与しない。
- remP (Resis_00180, AJ585192 15873-15208, -): putative LuxR family transcriptional regulator. 4.1 transcriptional regulator

PKS Type: TypeII
Starter Unit: malonyl-CoA
Chain Length: 10
Sugar Unit: none
Activity: Antibacterial, Antiviral
Composition: C22H16O6, Resistomycin

References
A gene cluster encoding resistomycin biosynthesis in Streptomyces resistomycificus; exploring polyketide cyclization beyond linear and angucyclic patterns. Jakobi K, Hertweck C. J Am Chem Soc. 126 (2004) 2298-9, PMID 14982421
The boat-shaped polyketide resistoflavin results from re-facial central hydroxylation of the discoid metabolite resistomycin. Ishida K, Maksimenka K, Fritzsche K, Scherlach K, Bringmann G, Hertweck C. J Am Chem Soc. 128 (2006) 14619-24, PMID 17090047
Geminal tandem C-methylation in the discoid resistomycin pathway. Ishida K, Fritzsche K, Hertweck C. J Am Chem Soc. 129 (2007) 12648-9, PMID 17914826
Orchestration of discoid polyketide cyclization in the resistomycin pathway. Fritzsche K, Ishida K, Hertweck C. J Am Chem Soc. 130 (2008) 8307-16, PMID 18533655
The polyketide cyclase RemF from Streptomyces resistomycificus contains an unusual octahedral zinc binding site. Silvennoinen L, Sandalova T, Schneider G. FEBS Lett. 583 (2009) 2917-21, PMID 19665022